KRTAP5-9
Organism: Homo sapiens
Identifier: P26371
Protein name: Keratin-associated protein 5-9

Regulation collected from pathway and interaction resources:
Binding partners, no direction known: ADAMTSL4 [HuRI, IntAct; PMID 25416956, 32296183]; ALPP [HuRI, InnateDB, IntAct; PMID 25416956, 32296183]; BMP7 [HuRI, InnateDB; PMID 25416956]; CATSPER1 [HuRI, IntAct; PMID 25416956, 32296183]; CHIC2 [HuRI, IntAct; PMID 25416956, 32296183]; CHRD [HuRI, IntAct; PMID 25416956, 32296183]; CNNM3 [HuRI, IntAct; PMID 25416956, 32296183]; CRCT1 [HuRI, IntAct; PMID 25416956, 32296183]; CTSZ [HuRI, IntAct; PMID 21516116, 25416956, 31515488, 32296183]; DOCK2 [HuRI, IntAct; PMID 25416956, 32296183]; FAM161A [HuRI, IntAct; PMID 25416956, 32296183]; GLRX3 [HuRI, IntAct; PMID 25416956, 32296183]; HOXA1 [HuRI, IntAct; PMID 25416956, 32296183]; KLHL38 [HuRI, IntAct; PMID 25416956, 32296183]; KRTAP10-11 [HuRI, IntAct; PMID 25416956, 32296183]; KRTAP10-5 [HuRI, IntAct; PMID 25416956, 32296183]; KRTAP10-8 [HuRI, IntAct; PMID 25416956, 32296183]; KRTAP10-9 [HuRI, IntAct; PMID 25416956, 32296183]; KRTAP11-1 [HuRI, IntAct; PMID 32296183]; KRTAP12-1 [HuRI, IntAct; PMID 25416956, 32296183]; KRTAP12-2 [HuRI, IntAct; PMID 25416956, 32296183]; KRTAP4-11 [HuRI, IntAct; PMID 25416956, 32296183]; KRTAP4-12 [HuRI, IntAct; PMID 25416956, 32296183]; KRTAP4-2 [HuRI, IntAct; PMID 25416956, 32296183]; KRTAP5-6 [HuRI, IntAct; PMID 25416956, 32296183]; KRTAP9-2 [HuRI, IntAct; PMID 25416956, 32296183]; LCE1B [HuRI, IntAct; PMID 25416956, 29892012, 31515488, 32296183]; LCE2A [HuRI, IntAct; PMID 25416956, 32296183]; LCE3B [HuRI, IntAct; PMID 32296183]; LCE3C [HuRI, IntAct; PMID 25416956, 32296183]
Binding partners, no direction known: LCE3E [HuRI, IntAct; PMID 25416956, 32296183]; LCE4A [HuRI, IntAct; PMID 25416956, 32296183]; MAPKBP1 [HuRI, IntAct; PMID 25416956, 32296183]; NMU [HuRI, IntAct; PMID 25416956, 32296183]; NPDC1 [HuRI, IntAct; PMID 25416956, 32296183]; NTAQ1 [HuRI, IntAct; PMID 25416956, 32296183]; NTN4 [HuRI, IntAct; PMID 21516116, 32296183]; OTX1 [HuRI, IntAct; PMID 25416956, 32296183]; PRKAB2 [HuRI, IntAct; PMID 25416956, 32296183]; PSMA1 [HuRI, IntAct; PMID 25416956, 32296183]; PTPMT1 [HuRI, IntAct; PMID 25416956, 32296183]; RGS20 [HuRI, IntAct; PMID 25416956, 32296183]; RNF111 [HuRI, IntAct; PMID 21516116, 25416956, 31515488]; SDCBP [HuRI, IntAct; PMID 25416956, 32296183]; SMCP [HuRI, IntAct; PMID 25416956, 32296183]; ZNF124 [HuRI, IntAct; PMID 25416956, 32296183]; ZNF417 [HuRI, IntAct; PMID 25416956, 32296183]; ZNF587 [HuRI, IntAct; PMID 25416956, 32296183]

Intercellular roles and location: intracellular